Pathway figure: LPG-9 improves placental inflammation
Paper: Lactobacillus paragasseri LPG-9 reduces placental inflammation in intrahepatic cholestasis of pregnancy by regulating TGR5 in mice. Wanwen Huang, et al. Commun Biol. 2026;9(NA). PMC13187033, F6

Caption: LPG-9 modified the bile acids composition by converting primary bile acids (Pri BAs) to secondary bile acids (Sec BAs) via BSH. Among these, placental TGR5, activated by secondary bile acids, negatively regulated the TLR4-NF-κB signaling pathway and attenuated ICP-associated placental inflammation. Reduced T-β-MCA activated the hepatic FXR-BSEP signaling pathway and increased hepatic bile acid secretion. No significant change in bile acid uptake was observed, thus promoting bile acid excretion in ICP model mice
